PECI protein (gene PECI, UniProt Q6IBN4, HMDBP11382, locus 6p24.3)

Organism: Homo sapiens
General function: Involved in acyl-CoA binding
Domains: ECH (PF00378), ACBP (PF00887)

Associated metabolites:
Palmityl-CoA; Heptadecanoyl CoA; Stearoyl-CoA; Eicosanoyl-CoA; Acetyl-CoA; Propionyl-CoA; Butyryl-CoA; Pentanoyl-CoA; Heptanoyl-CoA; Octanoyl-CoA; Nonanoyl-CoA; Decanoyl-CoA (n-C10:0CoA); Undecanoyl-CoA; Lauroyl-CoA; Tetracosanoyl-CoA; Crotonoyl-CoA; Glutaconyl-CoA; trans-2-Hexenoyl-CoA; (2E)-Octenoyl-CoA; (2E)-Decenoyl-CoA; (2E)-Tetradecenoyl-CoA; 3Z-dodecenoyl-CoA; (2E)-Dodecenoyl-CoA; Isobutyryl-CoA; 2-Methylhexanoyl-CoA; Isovaleryl-CoA; Pristanoyl-CoA; 2-Methylbutyryl-CoA; Acrylyl-CoA; (2E)-Hexadecenoyl-CoA; trans-Octadec-2-enoyl-CoA; Hexanoyl-CoA

Gene Ontology:
Function: binding; catalytic activity; lipid binding; fatty acid binding; acyl-coa binding
Process: metabolic process